Ortholog: aminotransferase
KEGG ortholog K21213
Symbol: ncsC3

Reactions catalysed:
- NDP-2,6-dideoxy-D-glycero-hex-2-enos-4-ulose <=> NDP-2-amino-4-oxo-2,6-dideoxy-D-galactose (R11432)

Pathways:
- Biosynthesis of enediyne antibiotics (map01059)
- Biosynthesis of secondary metabolites (map01110)
